Paper: PMC9139391
Pathway figure: Interleukin-6 Signaling in Triple Negative Breast Cancer Cells Elicits the Annexin A1/Formyl Peptide Receptor 1 Axis and Affects the Tumor Microenvironment
